Organism: Toxoplasma gondii ME49
Source: Library of Apicomplexan Metabolic Pathways (LAMP)

Enzymes:
- Aromatic amino acid hydroxylase (Phenylalanine 4-hydroxylase/Tyrosine 3-hydroxylase); EC Number: 1.14.16.1; 1.14.16.2; Gene id: TGME49_212740
- Aromatic amino acid hydroxylase (Phenylalanine 4-hydroxylase/Tyrosine 3-hydroxylase); EC Number: 1.14.16.1; 1.14.16.2; Gene id: TGME49_287510
- Leucyl, phenylalanine-tRNA-protein transferase; EC Number: 2.3.2.6; Gene id: TGME49_202590
- Aspartate transaminase; EC Number: 2.6.1.1; Gene id: TGME49_248600; Protein localisation: Cytosol; Localisation data source: Previous publication
- Aromatic-amino-acid transaminase; EC Number: 2.6.1.57; Gene id: TGME49_234440
- 4a-hydroxytetrahydrobiopterin dehydratase; EC Number: 4.2.1.96; Gene id: TGME49_226010
- Phenylpyruvate tautomerase; EC Number: 5.3.2.1; Gene id: TGME49_290040; Protein localisation: Extracellular?; Localisation data source: Previous publication
- Tyrosine-tRNA ligase; EC Number: 6.1.1.1; Gene id: TGME49_251880; Protein localisation: Mitochondrion; Localisation data source: Previous publication
- Tyrosine-tRNA ligase; EC Number: 6.1.1.1; Gene id: TGME49_273410
- Phenylalanine-tRNA ligase; EC Number: 6.1.1.20; Gene id: TGME49_210750
- Phenylalanine-tRNA ligase; EC Number: 6.1.1.20; Gene id: TGME49_234505; Protein localisation: Cytosol; Localisation data source: Previous publication
- Phenylalanine-tRNA ligase; EC Number: 6.1.1.20; Gene id: TGME49_306960; Protein localisation: Cytosol; Localisation data source: Previous publication
- other listed genes: TGME49_009230, TGME49_049830, TGME49_102011, TGME49_109360
- other listed genes: TGME49_118615
- other listed genes: TGME49_013510, TGME49_034680, TGME49_034690, TGME49_100635
- other listed genes: TGME49_120655

The pathway described above is: Phenylalanine and tyrosine metabolism

Phenylalanine is an essential amino acid for all apicomplexans, which needs to be salvaged from the host. Like humans, Toxoplasma gondii has the ability to convert phenylalanine to tyrosine [1] as it possesses two nearly identical isoforms of aromatic amino acid hydroxylase. One of these enzymes is constitutively expressed and the other is stage-specific and expressed during bradyzoite formation. In contrast to other aromatic amino acid hydroxylases, these enzymes have an N-terminal signal peptide and localises to the parasite plasma membrane and parasitophorous vacuole. These enzymes can catalyse hydroxylation of both phenylalanine and tyrosine with higher substrate specificity for tyrosine. This suggests their role in the synthesis of both tyrosine and L-DOPA. The hydroxylation of tyrosine to L-DOPA is the rate-limiting step in dopamine biosynthesis and this might be the cause of behavioural changes in T. gondii infected humans and animals [2]. A recent study also demonstrated the increase in dopamine levels by several folds in T. gondii infected dopaminergic cells and the positive correlation between number of infected cells and dopamine levels [3]. It is also suggested that this may play a role in cyst wall formation and increased reactive oxygen species in host [2]. Plasmodium, Theileria and Cryptosporidium species do not have this enzyme and are auxotrophic for tyrosine [1]. Other enzymes present in T. gondii are also present in the Plasmodium falciparum phenylalanine and tyrosine metabolism pathway. The main enzymes are aspartate transaminase and aromatic amino acid transaminase which convert phenylalanine and tyrosine into phenylpyruvate and hydroxy-phenylpyruvate respectively. These reactions also produce glutamate. The enzymes which catalyse degradation of phenylpyruvates are missing in both T. gondii and P. falciparum genomes.
List of genes annotated as tRNA-Phe in T. gondii genome
List of genes annotated as tRNA-Tyr in T. gondii genome

Sources and fates of metabolites:
- substrate Phenylalanine, from Host
- product L-DOPA, used in Host
- substrate Tetrahydrobiopterin, from Folate biosynthesis
- product Dihydrobiopterin, used in Folate biosynthesis
- substrate 2-oxoglutarate, from Pyruvate metabolism, Tricarboxylic acid (TCA) cycle
- product L-Glutamate, used in Glutamate metabolism
- substrate Phenylpyruvate, from Host?
- substrate 2-Hydroxy-3-(4-hydroxyphenyl)propenoate, from Host?
